EC 1.2.1.70, glutamyl-tRNA reductase (SABIO-RK enzyme)
Other names: L-glutamate-semialdehyde:NADP+ oxidoreductase (L-glutamyl-tRNAGlu-forming)
Class: Oxidoreductases > Acting on the aldehyde or oxo group of donors > With NAD(+) or NADP(+) as acceptor

Reactions measured:
- H+ + NADPH + L-Glutamyl-tRNA(Glu) <-> NADP+ + tRNA(Glu) + (S)-4-Amino-5-oxopentanoate